apnl (ZFIN:ZDB-GENE-030131-8907)
Organism: Danio rerio
Type: Gene Ontology causal activity model

Other statements:
- apnl (located in membrane) [direct assay: PMID 16737440]